MNXR100424: GQ1balpha (homo sapiens) exchange

Reaction: GQ1balpha (homo sapiens) [side 1] = GQ1balpha (homo sapiens) [side 2]
Mass and charge balanced. Transport between compartments.
Compounds:
- GQ1balpha (homo sapiens) (MNXM7405; biggM:gq1balpha_hs), C89H143N6O55*, charge -4, SMILES [*]C(=O)N[C@@H](CO[C@@H]1O[C@H](CO)[C@@H](O[C@@H]2O[C@H](CO)[C@H](O[C@@H]3O[C@H](CO[C@]4(C(=O)[O-])C[C@H](O)[C@@H](NC(C)=O)C([C@H](O)[C@H](O)CO)O4)[C@H](O)[C@H](O[C@@H]4O[C@H](CO)[C@H](O)[C@H](O[C@]5(C(=O)[O-])C[C@H](O)[C@@H](NC(C)=O)C([C@H](O)[C@H](O)CO)O5)[C@H]4O)[C@H]3NC(C)=O)[C@H](O[C@]3(C(=O)[O-])C[C@H](O)[C@@H](NC(C)=O)C([C@H](O)[C@@H](CO)O[C@]4(C(=O)[O-])C[C@H](O)[C@@H](NC(C)=O)C([C@H](O)[C@H](O)CO)O4)O3)[C@H]2O)[C@H](O)[C@H]1O)[C@H](O)/C=C/CCCCCCCCCCCCC

The same reaction in each source database:
- BiGG EX_gq1balpha_hs_e (GQ1balpha (homo sapiens) exchange): GQ1balpha (homo sapiens) [model boundary] = GQ1balpha (homo sapiens) [extracellular]
- BiGG GQ1BALPHAte (Gq1balpha hs transport): GQ1balpha (homo sapiens) [extracellular] = GQ1balpha (homo sapiens) [cytosol]
- BiGG GQ1BALPHAtg (Gq1balpha hs intracellular transport): GQ1balpha (homo sapiens) [Golgi] = GQ1balpha (homo sapiens) [cytosol]
